Relations of Homo sapiens ADGRL2 in Comparative Toxicogenomics Database, through Pathway Commons
Pathway Commons computed the links between genes from records about chemicals. Many just mean that two genes share a chemical or a treatment in the cited papers.

ADGRL2 has its expression controlled by INS [PMID 28628672]; NOG [PMID 27188386].
ADGRL2 is affected by 17beta-estradiol [PMID 20660070]; 2,3,7,8-tetrachlorodibenzodioxine [PMID 20106945, 21632981, 33387578]; 3-isobutyl-1-methyl-7H-xanthine [PMID 28628672]; FR900359 [PMID 37730182]; Licochalcone B [PMID 33647349]; N(alpha)-methyl-L-tryptophan [PMID 31054353]; Resveratrol [PMID 23557933]; acrylamide [PMID 32763439]; aflatoxin B1 [PMID 30157460]; aristolochic acid A [PMID 33212167]; arsenite(3-) [PMID 23974009]; benzo[a]pyrene [PMID 27901495]; bisphenol A [PMID 12075121, 28628672, 29275510, 30816183, 31601247, 34947998]; butanal [PMID 26079696]; caffeine [PMID 35688186]; chromium atom [PMID 21437242]; cyclosporin A [PMID 20106945, 25562108]; dexamethasone [PMID 28628672]; dorsomorphin [PMID 27188386]; doxorubicin [PMID 29803840]; fonofos [PMID 22847954]; fulvestrant [PMID 31601247]; indometacin [PMID 28628672]; paracetamol [PMID 21420995]; parathion [PMID 22847954].
ADGRL2 is affected by potassium chromate [PMID 22714537]; progesterone [PMID 20660070]; quercetin [PMID 21632981]; sunitinib [PMID 31533062]; temozolomide [PMID 31758290]; terbufos [PMID 22847954]; valproic acid [PMID 24383497, 26272509, 27188386, 28001369, 29154799]; vorinostat [PMID 27188386].